# Fibrous dysplasia, polyostotic
KEGG disease H00501
Also called: McCune-Albright syndrome; Albright hereditary osteodystrophy
Category: Congenital malformation

Polyostotic fibrous dysplasia, also known as McCune-Albright syndrome (MAS), is a condition of subcutaneous ossification associated with short stature, round face and brachydactyly. Mosaic GNAS mutations that results in abnormal differentiation of osteoblastic cells are responsible for the condition.

## Genes
GNAS (GNAS complex locus)

## Pathways
Neuroendocrine signaling pathway of hypothalamus-pituitary axis (hsa04900)

## Networks
CRH-ACTH-cortisol signaling (nt06310)

## Classification
Human diseases in ICD-11 classification > 15 Diseases of the musculoskeletal system or connective tissue > Osteopathies or chondropathies > FB80  Certain specified disorders of bone density or structure
Pathway-based classification of diseases > Endocrine system > nt06310  CRH-ACTH-cortisol signaling

## Cross-references
ICD-11: FB80.0
MeSH: D005359
OMIM: 174800

## References
Chapurlat RD and Orcel P. Fibrous dysplasia of bone and McCune-Albright syndrome. Best Pract Res Clin Rheumatol 22:55-69 (2008) doi:10.1016/j.berh.2007.11.004
Shore EM and Kaplan FS. Inherited human diseases of heterotopic bone formation. Nat Rev Rheumatol 6:518-27 (2010) doi:10.1038/nrrheum.2010.122
Job-Deslandre C. Inherited ossifying diseases. Joint Bone Spine 71:98-101 (2004) doi:10.1016/S1297-319X(03)00130-1
